Reaction: H2O + Acceptor + Benzylamine <-> NH3 + Benzaldehyde + Reduced acceptor (SABIO-RK)
MetaNetX Reaction: MNXR132888

Paracoccus denitrificans: methylamine dehydrogenase (amicyanin) (EC 1.4.9.1), Q8VUS7, Q8VUT0, qhnDH (Q8VUS8), Q8VUS7. Source: Chemical and kinetic reaction mechanisms of quinohemoprotein amine dehydrogenase from Paracoccus denitrificans (PMID 12974623).
  - H2O + Benzylamine + Acceptor => NH3 + Reduced acceptor + Benzaldehyde; rate law Michaelis-Menten; pH 7.5, 30 °C; concentration(unknown compound) 1e-06 M, Kd(Benzylamine) 1e-06 M, kcat 162 ± 12 s^-1, concentration(Benzylamine) 0 to 0.0005 M
  - H2O + Benzylamine + Acceptor => Benzaldehyde + Reduced acceptor + NH3; pH 7.5, 30 °C; concentration(Acceptor) 0.0048 M, kcat 3.8 ± 0.2 s^-1, concentration(unknown compound) 1.6e-08 M
  - Acceptor + Benzylamine + H2O => Benzaldehyde + NH3 + Reduced acceptor; rate law Michaelis-Menten; pH 7.5, 30 °C; concentration(unknown compound) 1e-06 M, kcat 19 ± 0.6 s^-1, Kd(Benzylamine) 1e-06 M, concentration(Benzylamine) 0 to 0.0005 M
Paracoccus denitrificans: methylamine dehydrogenase (amicyanin) (EC 1.4.9.1), Q8VUS7, Q8VUT0, qhnDH (Q8VUS8), qhnDH (Q8VUS8). Source: Chemical and kinetic reaction mechanisms of quinohemoprotein amine dehydrogenase from Paracoccus denitrificans (PMID 12974623).
  - Acceptor + Benzylamine + H2O => Benzaldehyde + Reduced acceptor + NH3; pH 7.5, 30 °C; concentration(Acceptor) 0.0048 M, kcat 2.5 ± 0.1 s^-1, concentration(unknown compound) 1.6e-08 M